EC 1.3.7.5: phycocyanobilin:ferredoxin oxidoreductase (BRENDA) (part 1 of 2)
Reaction: (3Z)-phycocyanobilin + 4 oxidized ferredoxin = biliverdin IXalpha + 4 reduced ferredoxin
Class: Oxidoreductases > Acting on the CH-CH group of donors > With an iron-sulfur protein as acceptor
Synonyms: 3Z-phycocyanobilin:ferredoxin oxidoreductase, AmPcyAc, AmPcyAp, bilin reductase, FDBR, ferredoxin-dependent biliverdin reductase, ferredoxin:3Z-phycocyanobilin oxidoreductase, HY2 protein, oxidoreductase, ferredoxin:3Z-phycocyanobilin, Pcb:Fd oxidoreductase, PCB:ferredoxin oxidoreductase, PcyA, PCYA1, phycocyanobilin synthase, phycocyanobilin-ferredoxin oxidoreductase, phycocyanobilin:ferredoxin oxidoreductase, SyPcyA
KEGG pathways: Biosynthesis of secondary metabolites; Porphyrin metabolism
MetaCyc pathways: phycocyanobilin biosynthesis; phycoviolobilin biosynthesis

Frankenberg, N.; Mukougawa, K.; Kohchi, T.; Lagarias, J.C. Functional genomic analysis of the HY2 family of ferredoxin-dependent bilin reductases from oxygenic photosynthetic organisms (2001), Plant Cell, 13, 965-978.
Organisms: Anabaena sp., Nostoc punctiforme, Prochlorococcus sp., Prochlorococcus sp. CCMP1378 / MED4, Synechococcus sp., Synechococcus sp. WH8102, Synechocystis sp.
Protein: cyanobacterium, strain PCC7120 [Anabaena sp.]; pcyA (Q93TM9) [Nostoc punctiforme]; pcyA (Q55891) (cyanobacterium, strain PCC6803) [Synechocystis sp.]
Substrates and products: (3Z)-phycocyanobilin + oxidized ferredoxin -> biliverdin IXa + reduced ferredoxin [Synechococcus sp., Anabaena sp., Prochlorococcus sp., Synechocystis sp., Nostoc punctiforme, Prochlorococcus sp. CCMP1378 / MED4, Synechococcus sp. WH8102]
Molecular weight: 28700 Da (SDS-PAGE) [Anabaena sp.]; 28900 Da (SDS-PAGE) [Synechocystis sp.]

Tooley, A.J.; Glazer, A.N. Biosynthesis of the cyanobacterial light-harvesting polypeptide phycoerythrocyanin holo-a subunit in a heterologous host (2002), J. Bacteriol., 184, 4666-4671.
Organisms: Anabaena sp.
Protein: cyanobacterium, strain PCC7120
Substrates and products: (3Z)-phycocyanobilin + oxidized ferredoxin -> biliverdin IXa + reduced ferredoxin

Tooley, A.J.; Cai, Y.A.; Glazer, A.N. Biosynthesis of a fluorescent cyanobacterial C-phycocyanin holo-a subunit in a heterologous host (2001), Proc. Natl. Acad. Sci. USA, 98, 10560-10565.
Organisms: Synechocystis sp.
Protein: cyanobacterium, strain PCC6803
Substrates and products: (3Z)-phycocyanobilin + oxidized ferredoxin -> biliverdin IXa + reduced ferredoxin
Cloning: cloned into plasmid containing the sequence coding for HO1 protein

Wu, S.H; McDowell, M.T.; Lagaris, J.C. Phycocyanobilin is the natural precursor of the phytochrome chromophore in the green alga Mesotaenium caldariorum (1997), J. Biol. Chem., 272, 25700-25705.
Organisms: Mesotaenium caldariorum
Protein: green alga
Substrates and products: (3Z)-phycocyanobilin + oxidized ferredoxin -> biliverdin IXa + reduced ferredoxin ((3Z)-phytochromobilin is involved as intermediate)
Localisation: chloroplast (soluble)

Tu, S.L.; Gunn, A.; Toney, M.D.; Britt, R.D.; Lagarias, J.C. Biliverdin reduction by cyanobacterial phycocyanobilin:ferredoxin oxidoreductase (PcyA) proceeds via linear tetrapyrrole radical intermediates (2004), J. Am. Chem. Soc., 126, 8682-8693.
Organisms: Anabaena sp.
Protein: PCC 7120
Natural substrates and products: biliverdin Ixalpha + reduced ferredoxin -> (3Z)-phycocyanobilin + oxidized ferredoxin
Substrates and products: biliverdin Ixalpha + reduced ferredoxin -> (3Z)-phycocyanobilin + oxidized ferredoxin (Synechococcus ferredoxin); biliverdin IXalpha + reduced ferredoxin -> (3E)-phycocyanobilin + oxidized ferredoxin (Synechococcus ferredoxin); biliverdin XIIIalpha + reduced ferredoxin -> (3E)-isophytochromobilin + oxidized ferredoxin (Synechococcus ferredoxin); biliverdin XIIIalpha + reduced ferredoxin -> (3Z)-isophytochromobilin + oxidized ferredoxin (Synechococcus ferredoxin)
Cloning: expression in Escherichia coli
Purification: recombinant PcyA
Names used: PcyA

Frankenberg, N.; Lagarias, J.C. Phycocyanobilin:ferredoxin oxidoreductase of Anabaena sp. PCC 7120. Biochemical and spectroscopic (2003), J. Biol. Chem., 278, 9219-9226.
Organisms: Anabaena sp.
Protein: PCC 7120
Natural substrates and products: biliverdin Ixalpha + reduced ferredoxin -> (3Z)-phycocyanobilin + oxidized ferredoxin
Substrates and products: biliverdin Ixalpha + reduced ferredoxin -> (3Z)-phycocyanobilin + oxidized ferredoxin (spinach or Synechococcus ferredoxin; product: pigment I is a bona fide intermediate); biliverdin XIIIalpha + reduced ferredoxin -> (3E)-isophytochromobilin + oxidized ferredoxin; biliverdin XIIIalpha + reduced ferredoxin -> (3Z)-isophytochromobilin + oxidized ferredoxin
Subunits: monomer (1 * 28726, deduced from nucleotide sequence)
Molecular weight: 28726 Da (1 * 28726, deduced from nucleotide sequence); 30400 Da (gel filtration, glycerol gradient sedimentation)
Cloning: expression in Escherichia coli
Names used: PcyA

Kami, C.; Mukougawa, K.; Muramoto, T.; Yokota, A.; Shinomura, T.; Lagarias, J.C.; Kohchi, T. Complementation of phytochrome chromophore-deficient Arabidopsis by expression of phycocyanobilin:ferredoxin oxidoreductase (2004), Proc. Natl. Acad. Sci. USA, 101, 1099-1104.
Organisms: Synechocystis sp.
Protein: PCC6803
Natural substrates and products: biliverdin Ixalpha + reduced ferredoxin -> (3Z)-phycocyanobilin + oxidized ferredoxin
Cloning: expression in Arabidopsis thaliana
Names used: PcyA

Mukougawa, K.; Kanamoto, H.; Kobayashi, T.; Yokota, A.; Kohchi, T. Metabolic engineering to produce phytochromes with phytochromobilin, phycocyanobilin, or phycoerythrobilin chromophore in Escherichia coli (2006), FEBS Lett., 580, 1333-1338.
Organisms: Synechococcus sp., Synechococcus sp. W8020
Substrates and products: biliverdin IXa + reduced ferredoxin -> (3Z)-phycocyanobilin + oxidized ferredoxin [Synechococcus sp., Synechococcus sp. W8020]
Cloning: subcloned into pKT210, co-expression with heme oxygenase in Escherichia coli cells [Synechococcus sp.]
Application: co-expression of heme oxygenase in a single operon in conjunction with apophytochrome, is a system to produce phytochromes with various chromophores in Escherichia coli, metabolic engineering of bacteria for the production of various bilins for assembly into phytochromes will facilitate the molecular analysis of photoreceptors [Synechococcus sp.]
Names used: PcyA [Synechococcus sp.]

Hagiwara, Y.; Sugishima, M.; Takahashi, Y.; Fukuyama, K. Induced-fitting and electrostatic potential change of PcyA upon substrate binding demonstrated by the crystal structure of the substrate-free form (2006), FEBS Lett., 580, 3823-3828.
Organisms: Synechocystis sp.
Protein: strain PCC 6803
Crystal structure: substrate-free form of PcyA by the hanging-drop vapor-diffusion method, at 2.5 A resolution, the side-chain of Asp105 is located at a site that would be underneath the biliverdin IXa A-ring in the PcyA-biliverdin IXa complex and hydrogen-bonded with His88, biliverdin IXa may be protonated by a mechanism involving conformational changes of these two residues before reduction
Names used: PcyA

Tu, S.L.; Sughrue, W.; Britt, R.D.; Lagarias, J.C. A conserved histidine-aspartate pair is required for exovinyl reduction of biliverdin by a cyanobacterial phycocyanobilin:ferredoxin oxidoreductase (2006), J. Biol. Chem., 281, 3127-3136.
Organisms: Nostoc sp., Nostoc sp. PCC 7120
Substrates and products: biliverdin IXa + reduced ferredoxin -> (3Z)-phycocyanobilin + oxidized ferredoxin [Nostoc sp., Nostoc sp. PCC 7120]
Inhibitors (-): diethylpyrocarbonate (reduces PcyA activity to less than 20% of mock-treated enzyme within 10 min, diethylpyrocarbonate-inactivation can be prevented by the presence of biliverdin IXa substrate) [Nostoc sp.]
Variants: C210A (retains 90% relative to wild type) [Nostoc sp.]; C86A (retains 90% activity relative to wild type) [Nostoc sp.]; D102N (retains 11% activity relative to wild type) [Nostoc sp.]; D116N (retains 11% activity relative to wild type) [Nostoc sp.]; D217N (retains 87% relative to wild type) [Nostoc sp.]; H71A (retains less than 1% activity relative to wild type) [Nostoc sp.]; H71D (retains 28% activity relative to wild type) [Nostoc sp.]; H71E (retains 50% activity relative to wild type) [Nostoc sp.]; H71N (retains 46% activity relative to wild type) [Nostoc sp.]; H71Q (retains 65% activity relative to wild type) [Nostoc sp.]; H85A (retains less than 1% activity relative to wild type) [Nostoc sp.]; H85D (retains less than 1% activity relative to wild type) [Nostoc sp.]; H85E (retains 5% activity relative to wild type) [Nostoc sp.]; H85N (retains less than 1% activity relative to wild type) [Nostoc sp.]; H85Q (retains 5% activity relative to wild type) [Nostoc sp.]; K218E (retains 20% activity relative to wild type) [Nostoc sp.]
Storage: -80°C [Nostoc sp.]
Cloning: wild-type and mutants, mutant plasmid constructs expressed in Escherichia coli strain DH5alpha [Nostoc sp.]
Purification: wild-type and mutants, histidine mutants purified to homogeneity [Nostoc sp.]
Application: conserved histidine and aspartate residues essential for the catalytic activity of the enzyme, direct role of the His85-Asp102 pair in exovinyl reduction of biliverdin IXa [Nostoc sp.]
Names used: PcyA [Nostoc sp.]

Zhao, K.H.; Su, P.; Li, J.; Tu, J.M.; Zhou, M.; Bubenzer, C.; Scheer, H. Chromophore attachment to phycobiliprotein beta-subunits: phycocyanobilin:cysteine-beta84 phycobiliprotein lyase activity of CpeS-like protein from Anabaena Sp. PCC7120 (2006), J. Biol. Chem., 281, 8573-8581.
Organisms: Anabaena sp., Anabaena sp. PCC 7120
Substrates and products: biliverdin IXa + reduced ferredoxin -> (3Z)-phycocyanobilin + oxidized ferredoxin [Anabaena sp., Anabaena sp. PCC 7120]
Cloning: coexpression in Escherichia coli BL21(DE3) with cpcB(C155I) or pecB(C155I) and with cpeS, ho1 and pcyA, resulting in biosynthesis of the respective beta-subunits singly chromophorylated at cysteine-beta84 [Anabaena sp.]
Application: phycocyanobilin-CpcB(C155I) and phycocyanobilin-PecB(C155I) are also biosynthesized heterologously in vivo, when cpeS is introduced into Escherichia coli with cpcB(C155I) or pecB(C155I), respectively, together with genes ho1 and pcyA [Anabaena sp.]
Names used: PcyA [Anabaena sp.]

Hagiwara, Y.; Sugishima, M.; Takahashi, Y.; Fukuyama, K. Crystal structure of phycocyanobilin:ferredoxin oxidoreductase in complex with biliverdin IXalpha, a key enzyme in the biosynthesis of phycocyanobilin (2006), Proc. Natl. Acad. Sci. USA, 103, 27-32.
Organisms: Synechocystis sp.
Protein: pcyA (Q55891) (strain PCC 6803)
Crystal structure: PcyAbiliverdin IXalpha complex by the hanging-drop vapor-diffusion method, PcyA is folded in a three-layer alpha/beta/alpha sandwich structure, in which biliverdin IXalpha in a cyclic conformation is positioned between the beta-sheet and C-terminal alpha-helices
Cloning: into vector pET-21a and expressed in Escherichia coli C41(DE3)
Purification: by gel filtration
Names used: PcyA

Tu, S.L.; Rockwell, N.C.; Lagarias, J.C.; Fisher, A.J. Insight into the radical mechanism of phycocyanobilin-ferredoxin oxidoreductase (PcyA) revealed by X-ray crystallography and biochemical measurements (2007), Biochemistry, 46, 1484-1494.
Organisms: Nostoc sp. PCC 7120 = FACHB-418
Protein: pcyA (Q93TN0) (also known as Anabaena sp. strain PCC7120)
Substrates and products: biliverdin IXalpha + reduced ferredoxin -> phycocyanobilin + oxidized ferredoxin
Variants: D102N (exhibits 11% of wild type activity); E73Q (exhibits 20% of wild type activity); H71Q (exhibits 65% of wild type activity); H85Q (exhibits 5% of wild type activity); K218E (exhibits 20% of wild type activity)
Crystal structure: hanging drop vapour diffusion method with 18% PEG-8000, 0.025 M MES-NaOH at pH 6.5, 0.05 M Ca(OAc)2 at pH 6.5, and 5% dioxane (or 5% ethanol)
Purification: Superdex G-200 gel filtration
Names used: PcyA; phycocyanobilin-ferredoxin oxidoreductase

Zhang, W.; Guan, X.; Yang, Y.; Ge, B.; Chen, H.; Li, F.; Qin, S. Biosynthesis of fluorescent allophycocyanin alpha-subunits by autocatalysis in Escherichia coli (2009), Biotechnol. Appl. Biochem., 52, 135-140.
Organisms: Synechocystis sp.
Protein: pcyA (Q55891) (strain PCC6803)
Variants: construction of a plasmid containing genes of apo-allophycocyanin alpha-subunit without chromophore and chromophore synthetases HO1, i.e. ferredoxin-dependent heme oxygenase, and PcyA, i.e. phycocyanobilin:ferredoxin oxidoreductase, and expression in Escherichia coli. Holo-allophycocyanin, i.e. allophycocyanin alpha-subunit with chromophore, can be synthesized by autocatalysis in Escherichia coli. Recombinant holo-allophycocyanin alpha-subunit shows the same spectral and fluorescent properties as phycocyanin and serves as a good substitute for native phycocyanin for fluorescent tagging. Recombinant allophycocyanin alpha-subunit can inhibit hydroxyl and peroxyl radicals more strongly than holo-allophycocyanin alpha-subunit and native allophycocyanin
Cloning: expression in Escherichia coli
Application: analysis (construction of a plasmid containing genes of apo-allophycocyanin alpha-subunit without chromophore and chromophore synthetases HO1, i.e. ferredoxin-dependent heme oxygenase, and PcyA, i.e. phycocyanobilin:ferredoxin oxidoreductase, and expression in Escherichia coli. Holo-allophycocyanin, i.e. allophycocyanin alpha-subunit with chromophore, can be synthesized by autocatalysis in Escherichia coli. Recombinant holo-allophycocyanin alpha-subunit shows the same spectral and fluorescent properties as phycocyanin and serves as a good substitute for native phycocyanin for fluorescent tagging. Recombinant allophycocyanin alpha-subunit can inhibit hydroxyl and peroxyl radicals more strongly than holo-allophycocyanin alpha-subunit and native allophycocyanin)

Stoll, S.; Gunn, A.; Brynda, M.; Sughrue, W.; Kohler, A.C.; Ozarowski, A.; Fisher, A.J.; Lagarias, J.C.; Britt, R.D. Structure of the biliverdin radical intermediate in phycocyanobilin:ferredoxin oxidoreductase identified by high-field EPR and DFT (2009), J. Am. Chem. Soc., 131, 1986-1995.
Organisms: Nostoc sp. PCC 7120 = FACHB-418, Synechocystis sp.
Protein: pcyA (Q93TN0) [Nostoc sp. PCC 7120 = FACHB-418]; pcyA (Q55891) (strain PCC6803) [Synechocystis sp.]
Variants: D102N (high-field electron paramagnetic resonance spectroscopy of frozen solutions and single crystals of the one-electron reduced protein-substrate complex of mutant D102N. Spectra reveal a biliverdin radical with a very narrow g tensor. This g tensor is consistent with a biliverdin radical where the carbonyl oxygen atoms on both the A and the D pyrrole rings are protonated) [Nostoc sp. PCC 7120 = FACHB-418]; D105N (high-field electron paramagnetic resonance spectroscopy of frozen solutions and single crystals of the one-electron reduced protein-substrate complex of mutant D105N. Spectra reveal a biliverdin radical with a very narrow g tensor with principal values 2.00359(5), 2.00341(5), and 2.00218(5). This g tensor is consistent with a biliverdin radical where the carbonyl oxygen atoms on both the A and the D pyrrole rings are protonated) [Synechocystis sp.]; H88Q (the g anisotropy of the biliverdin radical in H88Q is measurably smaller than those of mutant D105N) [Synechocystis sp.]
Crystal structure: high-field electron paramagnetic resonance spectroscopy of frozen solutions and single crystals of the one-electron reduced protein-substrate complex of mutant D102N. Spectra reveal a biliverdin radical with a very narrow g tensor. This g tensor is consistent with a biliverdin radical where the carbonyl oxygen atoms on both the A and the D pyrrole rings are protonated [Nostoc sp. PCC 7120 = FACHB-418]; high-field electron paramagnetic resonance spectroscopy of frozen solutions and single crystals of the one-electron reduced protein-substrate complex of mutant D105N. Spectra reveal a biliverdin radical with a very narrow g tensor with principal values 2.00359(5), 2.00341(5), and 2.00218(5). This g tensor is consistent with a biliverdin radical where the carbonyl oxygen atoms on both the A and the D pyrrole rings are protonated [Synechocystis sp.]

Wada, K.; Hagiwara, Y.; Yutani, Y.; Fukuyama, K. One residue substitution in PcyA leads to unexpected changes in tetrapyrrole substrate binding (2010), Biochem. Biophys. Res. Commun., 402, 373-377.
Organisms: Synechocystis sp.
Protein: pcyA (Q55891)
Natural substrates and products: biliverdin Ixalpha + reduced ferredoxin -> (3Z)-phycocyanobilin + oxidized ferredoxin
Substrates and products: biliverdin XIIIalpha + reduced ferredoxin -> ? + oxidized ferredoxin
Cofactors: Ferredoxin
Variants: V225D (site-directed mutagenesis,substrate binding structure, overview)
Crystal structure: purified recombinant enzyme mutant V225D in complex with substrates biliverdin IXalpha or biliverdin XIIIalpha, mixing of 0.0009 ml of protein solution, containing 11.5 mg/ml protein and biliverdin, with 0.0009 ml of reservoir solution containing 0.8-1.0 M NaH2PO4, 1.0-1.2 M K2HPO4, and 100 mM sodium acetate, pH 4.0, 20°C, a few days, X-ray diffraction structure determination and analysis at 1.9 A resolution
Names used: PcyA

Okada, K. HO1 and PcyA proteins involved in phycobilin biosynthesis form a 1:2 complex with ferredoxin-1 required for photosynthesis (2009), FEBS Lett., 583, 1251-1256.
Organisms: Thermosynechococcus vestitus
Natural substrates and products: biliverdin Ixalpha + reduced ferredoxin -> (3Z)-phycocyanobilin + oxidized ferredoxin
Function: metabolism (PcyA is involved in the phycocyanobilin biosynthetic pathway, in which PcyA first forms a stable complexes with the biliverdin IXa molecule)
Subunits: x * 27000, recombinant enzyme, SDS-PAGE
Molecular weight: 27000 Da (x * 27000, recombinant enzyme, SDS-PAGE)
pH optimum: 7.5 (assay at)
Temperature optimum: 25 °C (assay at)
Storage: -30°C, purified recombinant enzyme, 50 mM HEPES-NaOH, pH 7.5, containing 100 mM NaCl, 6 months, full activity is maintained
Cloning: PcyA expression in Escherichia coli strain BL21(DE3)
Purification: recombinant enzyme from Escherichia coli strain BL21(DE3) by anion-exchange chromatography, hydrophobic interaction chromatography, hydroxyapatite chromatography, and gel filtration
Names used: Pcb:Fd oxidoreductase; PcyA

Hagiwara, Y.; Sugishima, M.; Khawn, H.; Kinoshita, H.; Inomata, K.; Shang, L.; Lagarias, J.C.; Takahashi, Y.; Fukuyama, K. Structural insights into vinyl reduction regiospecificity of phycocyanobilin:ferredoxin oxidoreductase (PcyA) (2010), J. Biol. Chem., 285, 1000-1007.
Organisms: Synechocystis sp.
Protein: pcyA (Q55891)
Natural substrates and products: biliverdin Ixalpha + reduced ferredoxin -> (3Z)-phycocyanobilin + oxidized ferredoxin
Substrates and products: biliverdin Ixalpha + reduced ferredoxin -> (3Z)-phycocyanobilin + oxidized ferredoxin (proton-donating role of the carboxylic acid side chain of residue Glu76 for exo-vinyl reduction, structural basis for the reduction regiospecificity of PcyA, overview); biliverdin XIIIalpha + reduced ferredoxin -> ? + oxidized ferredoxin (a synthetic substrate that lacks an exo-vinyl group)
Cofactors: Ferredoxin (recombinantly expressed in Escherichia coli strains C41(DE3))
Function: physiological function (unlike other ferredoxin-dependent bilin reductases that catalyze a two-electron reduction, PcyA sequentially reduces D-ring (exo) and A-ring (endo) vinyl groups of biliverdin IXalpha to yield phycocyanobilin, a key pigment precursor of the light-harvesting antennae complexes of red algae, cyanobacteria, and cryptophytes)
Variants: E76Q (site-directed mutagenesis, substrate-binding structure compared to the wild-type enzyme. Overall folds and the binding sites of the U-shaped substrates of all three complexes are similar with wild-type PcyABV, the orientation of the Glu76 side chain, which is in close contact with the exo-vinyl group in PcyA-biliverdin IXalpha, is rotated away from the bilin D-ring. The local structures around the A-rings in the three complexes, which all retain the ability to reduce the A-ring of their bound pigments, are nearly identical with that of wild-type PcyA-biliverdin IXalpha)
pH optimum: 8.5 (assay at)
Crystal structure: purified recombinant wild-type PcyA and PcyA-E76Q mutant in complex with 18EtBV or biloverdin IXalpha and biliverdin XIIIalpha, hanging drop vapor diffusion method, 20°C, method optimization, protein solution containing wild-type PcyA or mutant E76Q and bilin is mixed with reservoir solutions containing 0.85 M sodium citrate, 0.1 M sodium cacodylate, pH 7.0, for the PcyA-18EtBV complex and 2.0 M ammonium sulfate, 0.2 M NaCl, and 0.1M sodium cacodylate, pH7.0, for the PcyA-BV13 complex, for the mutant a reservoir solution containing 1.7 M ammonium sulfate, 2% PEG 400, and 0.1 M HEPES, pH 7.0, is used, X-ray diffraction structure determination and analysis at 1.04-1.48 A resolution
Names used: PcyA (a member of the ferredoxin-dependent bilin reductase family)

Kabasakal, B.; Gae, D.D.; Li, J.; Clark Lagarias, J.; Koehl, P.; Fisher, A.J. His74 conservation in the bilin reductase PcyA family reflects an important role in protein-substrate structure and dynamics (2013), Arch. Biochem. Biophys., 537, 233-242.
Organisms: Synechocystis sp.
Protein: gene pycA
Natural substrates and products: biliverdin Ixalpha + reduced ferredoxin -> (3Z)-phycocyanobilin + oxidized ferredoxin (PcyA catalyzes the multi-step reduction of biliverdin IXalpha to produce 3Z/3E-phycocyanobilin)
Substrates and products: biliverdin Ixalpha + reduced ferredoxin -> (3Z)-phycocyanobilin + oxidized ferredoxin (recombinant Synechocystis sp. PCC7002 ferredoxin)
Cofactors: Ferredoxin
Function: evolution (the enzyme is a member of the ferredoxin-dependent biliverdin reductase (FDBR) family); the fully conserved residue His74 plays a critical role in the H-bonding network that permits proton transfer, molecular dynamics simulations, overview. A conserved buried water molecule that bridges His74 and catalytically essential His88 is not required for activity. The crucial active site residue Asp105 is more dynamic in H74A compared to wild-type PcyA and the two other His74 variants, supporting the conclusion that the Ala74 mutation has increased the flexibility of the active site. Structure analysis of recombinant wild-type and mutant enzymes, overview; physiological function (bilin reductase PcyA catalyzes the proton-coupled four-electron reduction of biliverdin IXa's two vinyl groups to produce phycocyanobilin, an essential chromophore for phytochromes, cyanobacteriochromes and phycobiliproteins)
Variants: H74A (site-directed mutagenesis, inactive mutant); H74E (site-directed mutagenesis, the mutant retains reasonable activity); H74Q (site-directed mutagenesis, the mutant retains reasonable activity)
Subunits: structure analysis of recombinant wild-type and mutant enzymes, overview
pH optimum: 8.5 (assay at)
Temperature optimum: 16 °C (assay at)
Crystal structure: purified recombinant wild-type and mutant enzymes, hanging drop vapor diffusion method, mixing of 0.002 ml of protein solution containing 15 mg/mL protein and 0.67 mM biliverdin IXalpha, with 0.002 ml of reservoir solution containing 1-1.25 M sodium citrate, 0.1-0.4 M NaCl, and 0.1 M Tris HCl, pH 7.0, 21°C, 1-2 weeks. Crystal trials are set up under green safelight and stored in the dark, X-ray diffraction structure determination and analysis at 1.18-1.49 A resolution
Cloning: gene pycA, expression of wild-type and mutant enzymes in Escherichia coli strain BL21(DE3)
Purification: recombinant wild-type and mutant enzymes from Escherichia coli strain Bl21(DE3)
Names used: PcyA; phycocyanobilin:ferredoxin oxidoreductase

Shang, L.; Rockwell, N.C.; Martin, S.S.; Lagarias, J.C. Biliverdin amides reveal roles for propionate side chains in bilin reductase recognition and in holophytochrome assembly and photoconversion (2010), Biochemistry, 49, 6070-6082.
Organisms: Anabaena sp., Anabaena sp. PCC 7120
Natural substrates and products: biliverdin IXalpha + reduced ferredoxin -> phycocyanobilin + oxidized ferredoxin (product: with biliverdins containing a single endovinyl group, such as BV IXalpha, PcyA can generate a mixture of 3E and 3Z products) [Anabaena sp., Anabaena sp. PCC 7120]
Substrates and products: biliverdin IXa diamide + reduced ferredoxin -> ? + oxidized ferredoxin (activity only at pH 6.0) [Anabaena sp., Anabaena sp. PCC 7120]; biliverdin IXalpha + reduced ferredoxin -> phycocyanobilin + oxidized ferredoxin (recombinant ferredoxin from Synechococcus sp. PCC7002; product: with biliverdins containing a single endovinyl group, such as BV IXalpha, PcyA can generate a mixture of 3E and 3Z products) [Anabaena sp., Anabaena sp. PCC 7120]; biliverdin IXalpha 12-monoamide + reduced ferredoxin -> phycocyanobilin 12-monoamide + oxidized ferredoxin (product: products are corresponding phycocyanobilin monoamides with a mix of the 3E and 3Z forms) [Anabaena sp., Anabaena sp. PCC 7120]; biliverdin IXalpha 8-monoamide + reduced ferredoxin -> phycocyanobilin 8-monoamide + oxidized ferredoxin (product: products are corresponding phycocyanobilin monoamides with a mix of the 3E and 3Z forms) [Anabaena sp.]; biliverdin XIII + reduced ferredoxin -> phycocyanobilin + oxidized ferredoxin (product: biliverdin XIII contains two endovinyl groups, so PcyA can convert either (or both) to an ethylidene) [Anabaena sp.]; biliverdin XIIIalpha monoamide + reduced ferredoxin -> ? + oxidized ferredoxin (product: mixture of products) [Anabaena sp.]; semisynthesis of mono- and diamides of biliverdin IXalpha, that function as substrates. The enzyme is accommodating to amidation of the propionic acid side chains of biliverdin IXalpha, which does not require free carboxylic acid side chains to yield its phytobilin product, phycocyanobilin. Bilin amides are assembled with BV-type apophytochromes, demonstrating a role for the 8-propionate in the formation of the spectroscopically native Pr dark states of the biliprotein photosensors. Neither ionizable propionate side chain proves to be essential to primary photoisomerization for BV-type phytochrome. No activity with biliverdin XIIIalpha diamide , but biliverdinXIII diacid is converted into the iso-PthetaB product with moderate yield [Anabaena sp., Anabaena sp. PCC 7120]
Cofactors: Ferredoxin (dependent on) [Anabaena sp.]
Function: evolution (comparison and discrimination of two bilin reductase families in bilin amide usage for photoconversions of BV-type and phytobilin-type phytochromes, mechanistic differences, overview) [Anabaena sp.]; the NADPH-dependent biliverdin reductases, BVR and BvdR, are less accommodating to amidation of the propionic acid side chains of biliverdin IXR than PcyA, which does not require free carboxylic acid side chains to yield its phytobilin product, phycocyanobilin [Anabaena sp.]
pH optimum: 6 (assay with substrate biliverdin diamide) [Anabaena sp.]; 8.5 (assay at) [Anabaena sp.]
Cloning: recombinant expression of GST-tagged PcyA in Escherichia coli [Anabaena sp.]
Purification: recombinant GST-tagged PcyA from Escherichia coli by glutathione affinity chromatography [Anabaena sp.]
Names used: PcyA [Anabaena sp.]; phycocyanobilin:ferredoxin oxidoreductase [Anabaena sp.]

Kohler, A.C.; Gae, D.D.; Richley, M.A.; Stoll, S.; Gunn, A.; Lim, S.; Martin, S.S.; Doukov, T.I.; Britt, R.D.; Ames, J.B.; Lagarias, J.C.; Fisher, A.J. Structural basis for hydration dynamics in radical stabilization of bilin reductase mutants (2010), Biochemistry, 49, 6206-6218.
Organisms: Synechocystis sp.
Natural substrates and products: biliverdin Ixalpha + reduced ferredoxin -> (3Z)-phycocyanobilin + oxidized ferredoxin
Cofactors: Ferredoxin
Function: metabolism (phycocyanobilin:ferredoxin oxidoreductase, PcyA, is a key enzyme in the biogenesis of heme-derived linear tetrapyrroles, phytobilins, it catalyzes the overall four-electron reduction of biliverdin IXalpha to phycocyanobilin, the common chromophore precursor for both classes of biliproteins); the interconversion occurs via semireduced bilin radical intermediates that are profoundly stabilized by selected mutations of two critical catalytic residues, Asp105 and His88. Mechanistic scheme for PcyA-mediated reduction of both vinyl groups of biliverdin wherein an axial water molecule, which prematurely binds and ejects from both mutants upon one electron reduction, is required for catalytic turnover of the semireduced state, structure-function relationship, overview
Variants: D105N (site-directed mutagenesis); H88Q (site-directed mutagenesis)
Subunits: both PcyA D105N and H88Q mutants adopt alpha/beta/alpha sandwich folds possessing a central seven-stranded antiparallel beta-sheet lying between four alpha-helixes on each side
Crystal structure: purified recombinant mutant enzymes, hanging drop vapour diffusion method, dithionite-treated reduced D105N PcyA crystals from 1.45-1.8 M ammonium sulfate, 0.15-0.4 M NaCl, and 0.1 M HEPES, pH 7.0, dithionite-treated reduced H88Q PcyA crystals from 1.7-2.2 M ammonium sulfate, 0.26-0.32 M NaCl, and 0.1 M sodium cacodylate, pH 7.0, 20°C in the dark, cryoprotectant solution is consisting of 30% v/v ethylene glycol in mother liquor, X-ray diffraction structure determination and analysis at 1.5 A resolution
Cloning: expression of mutant enzymes in Escherichia coli strain BL21(DE3)
Purification: recombinant mutant enzymes from Escherichia coli strain BL21(DE3) by cyanide affinity chromatography
Names used: PcyA

Alvey, R.M.; Biswas, A.; Schluchter, W.M.; Bryant, D.A. Attachment of noncognate chromophores to CpcA of Synechocystis sp. PCC 6803 and Synechococcus sp. PCC 7002 by heterologous expression in Escherichia coli (2011), Biochemistry, 50, 4890-4902.
Organisms: Synechococcus sp., Synechococcus sp. 7002
Natural substrates and products: biliverdin Ixalpha + reduced ferredoxin -> (3Z)-phycocyanobilin + oxidized ferredoxin [Synechococcus sp., Synechococcus sp. 7002]
Cofactors: Ferredoxin [Synechococcus sp.]
Function: cyanobacteria utilize phycocyanobilin:ferredoxin oxidoreductase (PcyA) to perform a two-step reaction, the enzyme first reduces the 18-vinyl side chain of the D-ring and subsequently reduces the vinyl side chain of the pyrrole A ring to yield phycocyanobilin [Synechococcus sp.]
Cloning: recombinant functional expression of PcyA in Escherichia coli with production of phycocyanobilin, functional co-expression with cyanobacterial heme oxygenase, and the phycocyanin alpha-subunit, CpcA, from Synechocystis sp. PCC 6803 or Synechococcus sp. PCC 7002, and with the phycocyanin alpha-subunit phycocyanobilin lyase, CpcE/CpcF, or the phycoerythrocyanin alpha-subunit phycocyanobilin isomerizing lyase, PecE/PecF, from Noctoc sp. PCC 7120. Production levels of fluorescent pigments and chromophore analysis, overview [Synechococcus sp.]
Names used: 3Z-phycocyanobilin:ferredoxin oxidoreductase [Synechococcus sp.]; PcyA [Synechococcus sp.]

Alvey, R.M.; Biswas, A.; Schluchter, W.M.; Bryant, D.A. Effects of modified phycobilin biosynthesis in the cyanobacterium Synechococcus sp. strain PCC 7002 (2011), J. Bacteriol., 193, 1663-1671.
Organisms: Synechococcus sp., Synechococcus sp. PCC 7335
Natural substrates and products: biliverdin Ixalpha + reduced ferredoxin -> (3Z)-phycocyanobilin + oxidized ferredoxin [Synechococcus sp., Synechococcus sp. PCC 7335]
Substrates and products: biliverdin Ixalpha + reduced ferredoxin -> (3Z)-phycocyanobilin + oxidized ferredoxin (phycocyanobilin:ferredoxin oxidoreductase uses four electrons from reduced ferredoxin to synthesize phycocyanobilin by regiospecific reduction of the exo vinyl group of ring D and the endo vinyl group of ring A of biliverdin IXalpha) [Synechococcus sp., Synechococcus sp. PCC 7335]
Cofactors: Ferredoxin [Synechococcus sp.]
Function: evolution (synthesis of linear tetrapyrrole chromophores in cyanobacteria, algae, and plants, ooverview) [Synechococcus sp.]; malfunction (because PcyA and PebA, EC 1.3.7.6/1.3.7.3, utilize the same substrate, biliverdin IXalpha, severe overexpression of pebA can limit the availability of phycocyanobilin, which appears to be required for viability when cells are grown in continuous light) [Synechococcus sp.]; physiological function (the pcyA gene of Synechococcus sp. strain PCC 7002 is essential) [Synechococcus sp.]
Variants: insertional inactivation of pcyA is not possible in wild-type Synechococcus sp. strain PCC 7002 due to lethality of the mutant, but in a variant heterologously expressing HY2 from Arabidopsis thaliana encoding a phytochromobilin:ferredoxin oxidoreductase [Synechococcus sp.]
Names used: PCB:ferredoxin oxidoreductase [Synechococcus sp.]; PcyA [Synechococcus sp.]; phycocyanobilin synthase [Synechococcus sp.]